A KEGG ortholog group

[Pathways]
Cushing syndrome (map04934)

[Functional classification]
KEGG Orthology (KO) > Brite Hierarchies > Protein families: genetic information processing > Chromosome and associated proteins
Chromosome and associated proteins > Eukaryotic type > Histone modification proteins > HMT complexes > COMPASS/SET1 complex
Chromosome and associated proteins > Eukaryotic type > Histone modification proteins > HMT complexes > COMPASS/SET1 complex (yeast)
Chromosome and associated proteins > Eukaryotic type > Histone modification proteins > HMT complexes > MLL-HCF complex
Chromosome and associated proteins > Eukaryotic type > Histone modification proteins > HMT complexes > MLL3/MLL4 complex

The ortholog described above: COMPASS component SWD1
KEGG ortholog K14961
Symbol: RBBP5, SWD1, CPS50

[Genes in model organisms]
Homo sapiens (human): RBBP5
Mus musculus (house mouse): Rbbp5
Drosophila melanogaster (fruit fly): Rbbp5
Caenorhabditis elegans (nematode): rbbp-5
Saccharomyces cerevisiae (budding yeast): SWD1
Arabidopsis thaliana (thale cress): RBL
Rattus norvegicus (rat): Rbbp5
Danio rerio (zebrafish): rbbp5
Schizosaccharomyces pombe (fission yeast): swd1
Oryza sativa japonica (Japanese rice): 4332006

[References]
Patel A et al. On the mechanism of multiple lysine methylation by the human mixed lineage leukemia protein-1 (MLL1) core complex. J Biol Chem 284:24242-56 (2009) doi:10.1074/jbc.M109.014498
Krogan NJ et al. COMPASS, a histone H3 (Lysine 4) methyltransferase required for telomeric silencing of gene expression. J Biol Chem 277:10753-5 (2002) doi:10.1074/jbc.C200023200
Saijo M et al. Molecular cloning of a human protein that binds to the retinoblastoma protein and chromosomal mapping. Genomics 27:511-9 (1995) PMID:7558034
